MNXR175982: 2-iminoacetate synthase

Reaction: 5'-deoxyadenosine + 2-iminoacetate + L-methionine + 4-methylphenol + Acceptor = S-adenosyl-L-methionine + a reduced two electron carrier + L-tyrosine
Not balanced or not checked.
Compounds:
- 5'-deoxyadenosine (MNXM1103313; chebi:17319), C10H13N5O3, charge 0, SMILES C[C@H]1O[C@@H](N2C=NC3=C2N=CN=C3N)[C@H](O)[C@@H]1O
- 2-iminoacetate (MNXM1984; chebi:77846), C2H3NO2, charge 0, SMILES [NH2+]=CC(=O)[O-]
- L-methionine (MNXM738804; chebi:57844), C5H11NO2S, charge 0, SMILES CSCC[C@H]([NH3+])C(=O)[O-]
- 4-methylphenol (MNXM828; chebi:17847), C7H8O, charge 0, SMILES CC1=CC=C(O)C=C1
- Acceptor (MNXM8975; keggC:C00028)
- S-adenosyl-L-methionine (MNXM1363767; chebi:59789), C15H23N6O5S, charge 1, SMILES C[S+](CC[C@H]([NH3+])C(=O)[O-])C[C@H]1O[C@@H](N2C=NC3=C2N=CN=C3N)[C@H](O)[C@@H]1O
- a reduced two electron carrier (MNXM36; metacycM:Donor-H2), H4*, charge 0, SMILES [H][*]([H])([H])[H]
- L-tyrosine (MNXM76; chebi:58315), C9H11NO3, charge 0, SMILES [NH3+][C@@H](CC1=CC=C(O)C=C1)C(=O)[O-]
EC numbers: 4.1.99.19 (2-iminoacetate synthase)

The same reaction in each source database:
- ModelSEED rxn21631 (2-iminoacetate synthase; L-tyrosine 4-methylphenol-lyase (2-iminoacetate-forming); RXN-11319.c; thiH (gene name)): S-Adenosyl-L-methionine + L-Tyrosine + Donor-H2 = L-Methionine + 2 H+ + p-Cresol + 5'-Deoxyadenosine + Iminoglycine + Acceptor
